Participants:
- 1-octadecanoyl-2-(9Z-octadecenoyl)-sn-glycerol [1-octadecanoyl-2-[(9Z)-octadecenoyl]-sn-glycerol]: CHEBI:75468; formula C39H74O5, charge 0; SMILES CCCCCCCC/C=C\CCCCCCCC(=O)O[C@@H](CO)COC(=O)CCCCCCCCCCCCCCCCC
- H2O [water]: CHEBI:15377; formula H2O, charge 0; SMILES O
- 2-(9Z-octadecenoyl)-glycerol [2-oleoylglycerol]: CHEBI:73990; formula C21H40O4, charge 0; SMILES CCCCCCCC/C=C\CCCCCCCC(=O)OC(CO)CO
- octadecanoate: CHEBI:25629; formula C18H35O2, charge -1; SMILES CCCCCCCCCCCCCCCCCC(=O)[O-]
- H(+) [hydron]: CHEBI:15378; formula H, charge 1; SMILES [H+]
Reaction SMILES (left to right): CCCCCCCC/C=C\CCCCCCCC(=O)O[C@@H](CO)COC(=O)CCCCCCCCCCCCCCCCC.[H]O[H]>>CCCCCCCC/C=C\CCCCCCCC(=O)OC(CO)CO.CCCCCCCCCCCCCCCCCC(=O)[O-].[H+]
Status: approved, chemically balanced.

Enzymes curated in Swiss-Prot (6 proteins, 6 organisms):
- Bos taurus (Bovine): ABHD11, sn-1-specific diacylglycerol lipase ABHD11 (Q3SZ73; curator inference; PMID:17393225)
- Danio rerio (Zebrafish) (Brachydanio rerio): abhd11, sn-1-specific diacylglycerol lipase ABHD11 (Q6DRD9; by similarity)
- Homo sapiens (Human): ABHD11, sn-1-specific diacylglycerol lipase ABHD11 (Q8NFV4; by similarity)
- Mus musculus (Mouse): Abhd11, sn-1-specific diacylglycerol lipase ABHD11 (Q8K4F5; by similarity)
- Xenopus laevis (African clawed frog): abhd11, sn-1-specific diacylglycerol lipase ABHD11 (Q2TAP9; by similarity)
- Xenopus tropicalis (Western clawed frog) (Silurana tropicalis): abhd11, sn-1-specific diacylglycerol lipase ABHD11 (Q0V9K2; by similarity)

Literature: PMID:17393225

These participants make up RHEA:77103: 1-octadecanoyl-2-(9Z-octadecenoyl)-sn-glycerol + H2O = 2-(9Z-octadecenoyl)-glycerol + octadecanoate + H(+)
